# DYRK4
Organism: Homo sapiens
Modification: phosphorylation
Protein name: Dual specificity tyrosine-phosphorylation-regulated kinase 4

Substrates and sites (the sources may list a subunit or partner of the modifying enzyme):
- DYRK4: Tyr264 [PhosphoSite, SIGNOR; PMID 21127067]